50S ribosomal protein L32 (rpmF, b1089, UniProt P0A7N4)

Organism: Escherichia coli K-12 MG1655
General function: translation

Gene Ontology
Function: cytosolic large ribosomal subunit; structural constituent of ribosome; translation